glutamyl-glutamic acid
Danio rerio, Comparative Toxicogenomics Database, MeSH C094686

Effects on cell and tissue processes:
- [[Cadmium co-treated with [Polypropylenes results in increased abundance of Microplastics]] affects metabolic process] which results in decreased abundance of glutamyl-glutamic acid, in Intestines (PMID 39288879)
- [[Cadmium co-treated with [Polyvinyl Chloride results in increased abundance of Microplastics]] affects metabolic process] which results in decreased abundance of glutamyl-glutamic acid, in Intestines (PMID 39288879)
- [[Polypropylenes results in increased abundance of Microplastics] which affects metabolic process] which results in decreased abundance of glutamyl-glutamic acid, in Intestines (PMID 39288879)
- [[Polyvinyl Chloride results in increased abundance of Microplastics] which affects metabolic process] which results in decreased abundance of glutamyl-glutamic acid, in Intestines (PMID 39288879)
